Pathway figure: Schematic illustration of miR-4666-3p and miR-329 are both low expressed in non-QCCSCs and synergistically regulate TGFB/Smad pathway
Paper: miR-4666-3p and miR-329 Synergistically Suppress the Stemness of Colorectal Cancer Cells via Targeting TGF-β/Smad Pathway. Jun Ye, et al. Front Oncol. 2019;9:1251. PMC6880832, F7
Possible Homo sapiens genes, matched automatically to the figure's text: SMAD2, TGFBR1, SMAD3, SMAD4

Caption: Schematic illustration of miR-4666-3p and miR-329 are both low expressed in non-QCCSCs and synergistically regulate TGF-β/Smad pathway.
